YtrA regulon
Lactobacillus rhamnosus GG, RegPrecise 3

Biological process: Hypothetical ABC transporter
Regulator family: GntR/Others
Regulator locus tag: LGG_02246
Regulog: YtrA - Lactobacillaceae
Regulator type: Transcription factor
Regulation mode: repressor
Size: 3 genes in 1 operons
Method: comparative genomics reconstruction; positions are relative to the first gene's start codon

Regulated operons:
Operon ytrA-ytrB-lp_0327
  Site: GTGTACTGCGTATAATAGTACAC at -46 (score 6.7)
  ytrA (LGG_02246): Predicted transcriptional regulator, GntR family
  ytrB (LGG_02245): Predicted ABC transporter, ATP-binding protein
  lp_0327 (LGG_02244): Predicted ABC transporter, permease protein
